Type: protein
Organism: Homo sapiens

Targets:
[this protein] up-regulates the quantity of CYP11A1 (indirect). PMID 24631756
[this protein] up-regulates the quantity of HSD3B1 (indirect). PMID 24631756
[this protein] up-regulates the activity of MC1R by binding. PMID 20371771
[this protein] up-regulates the activity of MC2R by binding. PMID 20371771
[this protein] up-regulates the activity of MC3R by binding. PMID 20371771
[this protein] up-regulates the activity of MC4R by binding. PMID 20371771
[this protein] up-regulates the activity of MC5R by binding. PMID 20371771

Regulator: Corticotropin
Identifier: P01189-PRO_0000024969
Protein name: Pro-opiomelanocortin